Regulon: VanR regulon
Organism: Caulobacter sp. K31
Source: RegPrecise 3
Regulator type: Transcription factor
Regulation mode: repressor
Size: 3 genes in 1 operons
Method: comparative genomics reconstruction; positions are relative to the first gene's start codon
Biological process: Vanillate utilization
Effector: Vanillate
Regulator family: GntR/Others
Regulator locus tag: Caul_1138
Regulog: VanR - Caulobacterales

Regulated operons:
Operon vanA-vanR-vanB
  Site: ATTGTATACAAT at -31 (score 4.1)
  vanA (Caul_1137): Vanillate O-demethylase oxygenase subunit (EC 1.14.13.82)
  vanR (Caul_1138): Transcriptional regulator for ferulate or vanillate catabolism, GntR family
  vanB (Caul_1139): Vanillate O-demethylase oxidoreductase (EC 1.14.13.-)
